Organism: Bacillus subtilis 168
Source: SubtiWiki

Genes in order:
1. yqeG (BSU_25680)
2. yqeH (BSU_25670): GTPase
3. aroD (BSU_25660): shikimate dehydrogenase
4. yqeI (BSU_25650): unknown
5. nadD (BSU_25640): nicotinamide-nucleotide adenylyltransferase
6. yqeK (BSU_25630): diphosphatase, Ap4A hydrolase
7. yqeL (BSU_25620): ribosomal silencing factor
8. yqeM (BSU_25610): unknown

Operon: yqeG to yqeM operon
